Caption: Summary and working model. A: current finding: selective RTN stimulation increases breathing without producing arousal from non-REM sleep, sighs, or increasing BP, whereas stimulation of the noradrenergic A5 neurons produces arousal with little apparent effects on breathing or mean BP. B: working model for the contribution of A5, C1, and RTN neurons to arousal, breathing, and autonomic activation by hypoxia and hypercapnia: hypoxia activates C1 and A5 cells by a pathway stimulated by the O2-sensing carotid body (CB) afferents and relayed via caudal commissural commissural nucleus of the solitary tract (NTS) neurons. Systemic hypoxia may also activate C1 cells via intrinsic and local glial mechanisms (, , ). C1 cell stimulation reproduces most of the effects of hypoxia: arousal from non-REM sleep, sighs, and increases in breathing and BP (). C1 cells innervate and excite major wake-promoting systems, the orexinergic and noradrenergic neurons, including the locus coeruleus (A6), A5, A2, and A1 (, , ). Sighs may be triggered upon arousal by norepinephrine release at the pre-Bötzinger complex via β-adrenergic signaling (); sighs are probably linked to hypoxia via the same wake-promoting/vigilance systems. RTN regulates breathing selectively; CO2-induced arousal from non-REM sleep is not produced by RTN stimulation but is likely caused by 5HT and other wake-promoting systems that do not trigger sighs (not represented here; see Ref. ). A5 neurons also innervate sympathetic preganglionic neurons (SPNs; not represented), which may cause some blood flow redistribution bu t little change in mean BP. CPG, respiratory central pattern generator.
Paper: Selective optogenetic stimulation of the retrotrapezoid nucleus in sleeping rats activates breathing without changing blood pressure or causing arousal or sighs. Peter G. R. Burke, et al. J Appl Physiol (1985). 2015 Jun 15;118(12):1491-1501. PMC4469924, F8
Pathway figure: Summary and working model
